Treatment With Suboptimal Dose of Benznidazole Mitigates Immune Response Molecular Pathways in Mice With Chronic Chagas Cardiomyopathy
Treatment With Suboptimal Dose of Benznidazole Mitigates Immune Response Molecular Pathways in Mice With Chronic Chagas Cardiomyopathy. Priscila Silva Grijó Farani, et al. Front Cell Infect Microbiol. 2021;11:692655. PMC8351877, F4

Th1 activation pathway representation. In silico analysis done using IPA software (QIAGEN, USA) showing a signaling pathway built with: IFN-γ, CD3, CD4, CD8α, CD28, CD40, CD40L, CD80, ICAM1, CXCR3, MHCIIβ, IL-12, IL-10, IL-6, IL-2, Socs1, Stat1, Stat3, Stat4, NFATϵ, NFκB, and T-bet. The molecules are highlighted with fuschia/pink outlines and filled with different shades of red or green color which indicate up and down-regulation, respectively, based on their fold change values from the infected group compared to the non-infected group. Direct line: direct activation; dashed line: indirect activation.

Possible Homo sapiens genes, matched automatically to the figure's text: IL27, NFIL3, STAT3, CD4, CD86, APCS, CD40, BOC, IFNG, GATA3, STAT4, RUNX3, CXCR3, SOCS3
